Ortholog: Fur family transcriptional regulator, zinc uptake regulator
KEGG ortholog K09823
Symbol: zur

[Pathways]
Quorum sensing (map02024)

[Functional classification]
KEGG Orthology (KO) > Brite Hierarchies > Protein families: genetic information processing > Transcription factors
Transcription factors > Prokaryotic type > Helix-turn-helix > Fur family

[Genes in model organisms]
Escherichia coli K-12 MG1655: zur
Pseudomonas aeruginosa PAO1: np20

[Cross-references]
COG: COG0735
